Reaction catalysed:
- Degradation of insulin, glucagon and other polypeptides. No action on proteins
Cofactors recorded on its proteins: Zn(2+) (5)

Swiss-Prot proteins (5 in 5 organisms):
- Bos taurus (Bovine): IDE (Q24K02)
- Drosophila melanogaster (Fruit fly): Ide (P22817)
- Homo sapiens (Human): IDE (P14735)
- Mus musculus (Mouse): Ide (Q9JHR7)
- Rattus norvegicus (Rat): Ide (P35559)

This is EC 3.4.24.56, insulysin.
Other names: insulinase; insulin-degrading enzyme; insulin protease
Class: Hydrolases (EC 3.-.-.-) > Acting on peptide bonds (peptidases) (EC 3.4.-.-) > Metalloendopeptidases (EC 3.4.24.-)
Comments:
- Cytosolic enzyme, known from mammals and Drosophila melanogaster.
- Inhibited by bacitracin, chelating agents EDTA and 1,10-phenanthroline, and by thiol-blocking reagents such as N-ethylmaleimide, but not by phosphoramidon.
- Belongs to peptidase family M16.
- Formerly EC 3.4.22.11, EC 3.4.99.10 and EC 3.4.99.45.
